Molybdopterin biosynthesis in Synechococcus sp. (strain ATCC 27144 / PCC 6301 / SAUG 1402/1) (Anacystis nidulans)

Class: Cofactor biosynthesis

Member: GTP 3',8-cyclase, gene moaA (syc0271_d), UniProt Q5N5F7, EC 4.1.99.22
  GTP + AH2 + S-adenosyl-L-methionine = (8S)-3',8-cyclo-7,8-dihydroguanosine 5'-triphosphate + 5'-deoxyadenosine + L-methionine + A + H(+) [RHEA:49576]
  Cofactors: [4Fe-4S] cluster
  Evidence for the pathway: by sequence model
